# KDM3A
Type: protein
Organism: Homo sapiens
Identifier: Q9Y4C1
Protein name: Lysine-specific demethylase 3A

Curated causal relations that act on it:
2-oxoglutarate(2-) (small molecule) up-regulates the activity of KDM3A by chemical activation.
  Evidence (PMID 29981745): Histone lysine demethylases (KDMs) are 2-oxoglutarate-dependent dioxygenases (2-OGDDs) that regulate gene expression by altering chromatin structure.  2-OG is a central intermediate of the Krebs cycle, where it is produced by isocitrate dehydrogenase (IDH) isoenzymes 2 and 3.

JAK2 (Tyrosine-protein kinase JAK2) up-regulates the activity of KDM3A by phosphorylation at Tyr1101 (PDLGPKMyNAYGLIT).
  Evidence (PMID 30377265; Homo sapiens, HeLa cell): KDM3A is tyrosine-phosphorylated by JAK2 in the nucleus and functions as a STAT3-dependent transcriptional coactivator. JAK2 phosphorylates KDM3A at tyrosine 1101 residue.

EPAS1 (Endothelial PAS domain-containing protein 1) increases the expression of KDM3A by transcriptional regulation.
  Evidence (PMID 32938217; Homo sapiens): To this end, we confirm that KDM3A, KDM4B, KDM4C, KDM5B, KDM5C, and KDM62 are direct targets of HIF-1a while extent the list of known targets to KDM2A, KDM2B, KDM4D, KDM5A, and KDM6A. The results demonstrated that majority of the KDMs were similarly induced (KDM2A, KDM2B, KDM3A, KDM4B, KDM4C, KDM4D, KDM5A, KDM5B, KDM5C, KDM6B, and KDM7A) or repressed (KDM NO66 and KDM1A) by both HIF-1a and HIF-2a.

HIF1A (Hypoxia-inducible factor 1-alpha) increases the expression of KDM3A by transcriptional regulation.
  Evidence (PMID 32938217; Homo sapiens): To this end, we confirm that KDM3A, KDM4B, KDM4C, KDM5B, KDM5C, and KDM62 are direct targets of HIF-1a while extent the list of known targets to KDM2A, KDM2B, KDM4D, KDM5A, and KDM6A. The results demonstrated that majority of the KDMs were similarly induced (KDM2A, KDM2B, KDM3A, KDM4B, KDM4C, KDM4D, KDM5A, KDM5B, KDM5C, KDM6B, and KDM7A) or repressed (KDM NO66 and KDM1A) by both HIF-1a and HIF-2a.

TNK2 (Activated CDC42 kinase 1) down-regulates the activity of KDM3A by phosphorylation at Tyr1114 (ITPEDRKyGTTNLHL).
  Evidence (PMID 25148682; Homo sapiens, MCF-7 cell): We report that ACK1 phosphorylates the ER co-activator, KDM3A, a H3K9 demethylase, at an evolutionary conserved tyrosine 1114 site in a heregulin-dependent manner, even in the presence of tamoxifen.

NANOGP8 (Homeobox protein NANOGP8) represses the expression of KDM3A by transcriptional regulation (indirect).
  Evidence (PMID 23918801; Bluetongue virus (serotype 10 / American isolate), keratinocyte): Constitutive NanogP8 overexpression in adult L1 mice reduced CD34+α6+ and Lrig-1+ bulge stem cells, impaired keratinocyte migration, and repressed the expression of many stem cell-associated genes, including Bmp5, Fgfr2, Jmjd1a, and Jun.